Text mining of the figure suggests these Homo sapiens genes: GIP, HPR, GCA, BAS, MAL

Caption: The structure of the systems model of type C4 photosynthesis. The rectangles indicate enzymes or transporters; colors differentiate these by function (green, Calvin-Benson cycle; pale yellow, transporters; gray, photorespiratory pathway; cyan, C4 dicarboxylate cycle; red, starch and Suc synthesis; yellow: light reactions). Enzymes are denoted by their EC numbers ( and ; Supplemental Table 1). Rm and Rb represent mitochondria respiration in s and s. [See online article for color version of this figure.]
Paper: Elements Required for an Efficient NADP-Malic Enzyme Type C4 Photosynthesis. Yu Wang, et al. Plant Physiol. 2014 Apr;164(4):2231-2246. PMC3982775, F1
Pathway figure: Structure of the systems model of  type C4 photosynthesis
